Relations of Homo sapiens BRK1 in Comparative Toxicogenomics Database, through Pathway Commons
This database curates links between chemicals and genes. Its gene-to-gene pairs are inferred by rule, often only because both genes are linked to the same chemical, so the cited papers may not show a direct effect.

BRK1 has its expression controlled by FGF2 [PMID 37664457].
BRK1 is affected by 17beta-estradiol [PMID 16705744]; Lactic Acid [PMID 30851411]; N(alpha)-methyl-L-tryptophan [PMID 31054353]; Zinc deficiency [PMID 22171008]; aristolochic acid A [PMID 33212167]; atrazine [PMID 22378314]; bisphenol A [PMID 29275510, 30903817, 37567409]; cyclosporin A [PMID 20106945]; dicrotophos [PMID 28302478]; diuron [PMID 35967413]; genistein [PMID 16705744]; ivermectin [PMID 32959892]; methylmercury chloride [PMID 28001369].